Reaction: NAD+ + 1-(4-Hydroxyphenyl)-2-aminoethanol <-> NADH + H+ + 2-Amino-1-(4-hydroxyphenyl)ethanone (SABIO-RK)

Ovis aries: L-iditol 2-dehydrogenase (EC 1.1.1.14), SORD (P07846). Source: Substrate specificity of sheep liver sorbitol dehydrogenase (PMID 9461546).
  - NAD+ + 1-(4-Hydroxyphenyl)-2-aminoethanol => NADH + 2-Amino-1-(4-hydroxyphenyl)ethanone + H+; tissue liver; pH 7.4, 23.5 °C; Km(1-(4-Hydroxyphenyl)-2-aminoethanol) 0.0013 M, kcat/Km(1-(4-Hydroxyphenyl)-2-aminoethanol) 1e+05 M^-1 s^-1, concentration(NAD+) 0.001 M, kcat 0.13 s^-1, concentration(1-(4-Hydroxyphenyl)-2-aminoethanol) 0.00026 to 0.0065 M
  - 1-(4-Hydroxyphenyl)-2-aminoethanol + NAD+ => NADH + H+ + 2-Amino-1-(4-hydroxyphenyl)ethanone; tissue liver; pH 9.9, 23.5 °C; kcat 7.5 s^-1, concentration(1-(4-Hydroxyphenyl)-2-aminoethanol) 0.003 to 0.075 M, concentration(NAD+) 0.001 M, kcat/Km(1-(4-Hydroxyphenyl)-2-aminoethanol) 5e+05 M^-1 s^-1, Km(1-(4-Hydroxyphenyl)-2-aminoethanol) 0.015 M